MNXR196194: S-adenosyl-L-methionine:1-(3,4-dihydroxyphenyl)-1-decene-3,5-dione O-methyltransferase

Reaction: S-adenosyl-L-homocysteine + 1-Dehydro-[6]-gingerdione + H(+) = S-adenosyl-L-methionine + 1-(3,4-Dihydroxyphenyl)-1-decene-3,5-dione
Mass and charge balanced.
Compounds:
- S-adenosyl-L-homocysteine (MNXM1102167; chebi:57856), C14H20N6O5S, charge 0, SMILES NC1=NC=NC2=C1N=CN2[C@@H]1O[C@H](CSCC[C@H]([NH3+])C(=O)[O-])[C@@H](O)[C@H]1O
- 1-Dehydro-[6]-gingerdione (MNXM1370802; chebi:81311), C17H22O4, charge 0, SMILES CCCCC/C(O)=C/C(=O)/C=C/C1=CC(OC)=C(O)C=C1
- H(+) (MNXM1; mnx:PROTON), H, charge 1, SMILES [H+]
- S-adenosyl-L-methionine (MNXM1363767; chebi:59789), C15H23N6O5S, charge 1, SMILES C[S+](CC[C@H]([NH3+])C(=O)[O-])C[C@H]1O[C@@H](N2C=NC3=C2N=CN=C3N)[C@H](O)[C@@H]1O
- 1-(3,4-Dihydroxyphenyl)-1-decene-3,5-dione (MNXM1370721; chebi:81310), C16H20O4, charge 0, SMILES CCCCC/C(O)=C/C(=O)/C=C/C1=CC(O)=C(O)C=C1
EC numbers: 2.1.1.-

The same reaction in each source database:
- KEGG R08803 (S-adenosyl-L-methionine:1-(3,4-dihydroxyphenyl)-1-decene-3,5-dione O-methyltransferase): 1-(3,4-Dihydroxyphenyl)-1-decene-3,5-dione + S-Adenosyl-L-methionine <=> 1-Dehydro-[6]-gingerdione + S-Adenosyl-L-homocysteine
